EC 3.3.2.10: soluble epoxide hydrolase (BRENDA) (part 18 of 26)

KM:
- SPEH1 displays no activity on substrate 2'-(2-benzothiazolyl)-6'-hydroxybenzothiazole phosphate, substrate used to assay human sEH N-terminal phosphatise activity; Strongylocentrotus purpuratus [Harris 2008]
- kinetics; Rattus norvegicus, Mus musculus, Homo sapiens [Summerer 2002, Morisseau 1998, Dietze 1993b]
- kinetics, the hydrolysis of the intermediate is the rate-limiting step; Mus musculus, Homo sapiens, Rattus norvegicus [Morisseau 2005]
- steady-state enzyme kinetics study, overview; Homo sapiens [Kim 2018]
- 0.0006 mM for (5Z,8Z,14Z)-11,12-epoxyeicosatrienoic acid; Mus musculus [Marowsky 2009]
- 0.001 mM for (R)-styrene oxide (pH 9.0, 30°C, mutant enzyme Q134A); Agrobacterium tumefaciens [Rink 2000]
- 0.0015 mM for (3-phenyl-oxiranyl)-acetic acid cyano-(6-methoxy-naphthalen-2-yl)-methyl ester (at pH 7.4 and 37°C); Gallus gallus [Shihadih 2015]
- 0.0017 mM for trans-stilbene oxide; Rattus norvegicus [Schladt 1988a, Thomas 1990]
- 0.002 mM for (5Z,11Z,14Z)-8,9-epoxyeicosatrienoic acid; Mus musculus [Marowsky 2009]
- 0.002 mM for (5Z,8Z,11Z)-14,15-epoxyeicosatrienoic acid; Mus musculus [Marowsky 2009]
- 0.003 mM for trans-stilbene oxide (native enzyme); Rattus norvegicus [Cronin 2003]
- 0.0033 mM for trans-1,3-diphenylpropene oxide (wild type enzyme, at pH 7.4 and 30°C); Homo sapiens [Morisseau 2014]
- 0.004 mM for trans-1,3-diphenylpropene oxide (mutant enzyme C154Y, at pH 7.4 and 30°C); Homo sapiens [Morisseau 2014]
- 0.0042 mM for trans-stilbene oxide (enzyme from clofibrate-treated animals); Mus musculus [Meijer 1985b]
- 0.0043 mM for 2,3-epoxy-1,3-diphenyl-propane (30°C); Mus musculus [Morisseau 2000]
- 0.0046 mM for (8R)-hydroxy-(11S,12S)-epoxy-(5Z,9E,14Z)-eicosatrienoic acid (pH 7.4, 37°C); Rattus norvegicus [Cronin 2011]
- 0.0049 mM for trans-stilbene oxide (enzyme from untreated animals); Mus musculus [Meijer 1985b]
- 0.0052 mM for trans-stilbene oxide (cytosolic enzyme); Mus musculus [Chang 1991]
- 0.0052 mM for trans-stilbene oxide (pH 7.0, 30°C); Arabidopsis thaliana [Bellevik 2002b]
- 0.0058 mM for trans-1,3-diphenylpropene oxide (mutant enzyme K55R, at pH 7.4 and 30°C); Homo sapiens [Morisseau 2014]
- 0.00584 mM for Epoxy Fluor 7 (mutant enzyme E254R, at pH 7.4 and 37°C); Homo sapiens [Nelson 2013]
- 0.0059 mM for trans-1,3-diphenylpropene oxide (mutant enzyme R103C, at pH 7.4 and 30°C); Homo sapiens [Morisseau 2014]
- 0.006 mM for (8Z,11Z,14Z)-5,6-epoxyeicosatrienoic acid; Mus musculus [Marowsky 2009]
- 0.006 mM for 1-myristoyl-sn-glycerol 3-phosphate (mutant enzyme C154Y, at pH 7.4 and 30°C); Homo sapiens [Morisseau 2014]
- 0.006 mM for trans-stilbene oxide (mutant enzyme W540L); Rattus norvegicus [Arand 1996]
- 0.006 mM for trans-stilbene oxide (peroxisomal enzyme); Mus musculus [Chang 1991]
- 0.0062 mM for 2,3-epoxy-1,3-diphenyl-propane (30°C); Homo sapiens [Morisseau 2000]
- 0.0069 mM for 2,3-epoxy-1,3-diphenyl-propane (30°C); Rattus norvegicus [Morisseau 2000]
- 0.00691 mM for Epoxy Fluor 7 (mutant enzyme E254R/R287E, at pH 7.4 and 37°C); Homo sapiens [Nelson 2013]
- 0.00696 mM for Epoxy Fluor 7 (mutant enzyme R287E, at pH 7.4 and 37°C); Homo sapiens [Nelson 2013]
- 0.007 mM for 1-myristoyl-sn-glycerol 3-phosphate (mutant enzyme R103C, at pH 7.4 and 30°C); Homo sapiens [Morisseau 2014]
- 0.007 mM for 14,15-epoxyeicosatrienoic acid (wild type enzyme, at pH 7.4 and 30°C); Homo sapiens [Morisseau 2014]
- 0.007 mM for 2,3-epoxy-1,3-diphenyl-propane (30°C); Arabidopsis thaliana [Morisseau 2000]
- 0.007 mM for trans-stilbene oxide (native enzyme); Rattus norvegicus [Arand 1996]
- 0.0073 mM for (8R)-hydroxy-(11S,12S)-epoxy-(5Z,9E,14Z)-eicosatrienoic acid (pH 7.4, 37°C); Homo sapiens [Cronin 2011]
- 0.0074 mM for 14,15-epoxyeicosatrienoic acid (mutant enzyme K55R, at pH 7.4 and 30°C); Homo sapiens [Morisseau 2014]
- 0.0074 mM for AttoPhos (mutant enzyme C154Y, at pH 7.4 and 30°C); Homo sapiens [Morisseau 2014]
- 0.0074 mM for AttoPhos (mutant enzyme K55R, at pH 7.4 and 30°C); Homo sapiens [Morisseau 2014]
- 0.0078 mM for trans-diphenylpropene oxide (pH 7.4, 37°C); Mus musculus [Draper 1999]
- 0.008 mM for 4-nitrophenyl (2S,3S)-2,3-epoxy-3-(4-nitrophenyl)propyl carbonate (pH 7.4, 25°C); Mus musculus [Dietze 1993b]
- 0.008 mM for trans-stilbene oxide (recombinant fusion protein expressed in E. coli); Rattus norvegicus [Arand 1996]
- 0.0081 mM for trans-diphenylpropene oxide (pH 7.4, 37°C); Homo sapiens [Draper 1999]
- 0.0083 mM for 2,3-epoxy-1,3-diphenyl-propane (30°C); Solanum tuberosum [Morisseau 2000]
- 0.0085 mM for trans-stilbene oxide (mutant enzyme H332Q); Rattus norvegicus [Arand 1996]
- 0.009 mM for (R)-p-nitrostyrene oxide (pH 9.0, 30°C, mutant enzyme Q134A); Agrobacterium tumefaciens [Rink 2000]
- 0.009 mM for 14,15-epoxyeicosatrienoic acid (mutant enzyme R287Q, at pH 7.4 and 30°C); Homo sapiens [Morisseau 2014]
- 0.0092 mM for 14,15-epoxyeicosatrienoic acid (mutant enzyme C154Y, at pH 7.4 and 30°C); Homo sapiens [Morisseau 2014]
- 0.0097 mM for AttoPhos (wild type enzyme, at pH 7.4 and 30°C); Homo sapiens [Morisseau 2014]
- 0.01 mM for 14,15-epoxyeicosatrienoic acid (mutant enzyme R103C, at pH 7.4 and 30°C); Homo sapiens [Morisseau 2014]
- 0.01 mM for trans-diphenylpropene oxide (pH 7.4, 37°C); Rattus norvegicus [Draper 1999]
- 0.0101 mM for trans-1,3-diphenylpropene oxide (mutant enzyme R287Q, at pH 7.4 and 30°C); Homo sapiens [Morisseau 2014]
- 0.01017 mM for Epoxy Fluor 7 (mutant enzyme R287Q, at pH 7.4 and 37°C); Homo sapiens [Nelson 2013]
- 0.0108 mM for (10R)-hydroxy-(11S,12S)-epoxy-(5Z,8Z,14Z)-eicosatrienoic acid (pH 7.4, 37°C); Homo sapiens [Cronin 2011]
- 0.011 mM for 1-myristoyl-sn-glycerol 3-phosphate (wild type enzyme, at pH 7.4 and 30°C); Homo sapiens [Morisseau 2014]
- 0.011 mM for trans-stilbene oxide (pH 7.0, 30°C); Brassica napus [Bellevik 2002a]
- 0.012 mM for 1-myristoyl-sn-glycerol 3-phosphate (mutant enzyme R287Q, at pH 7.4 and 30°C); Homo sapiens [Morisseau 2014]
- 0.014 mM for AttoPhos (mutant enzyme R103C, at pH 7.4 and 30°C); Homo sapiens [Morisseau 2014]
- 0.0147 mM for (10R)-hydroxy-(11S,12S)-epoxy-(5Z,8Z,14Z)-eicosatrienoic acid (pH 7.4, 37°C); Rattus norvegicus [Cronin 2011]
- 0.015 mM for 4-nitrophenyl (2R,3R)-2,3-epoxy-3-(4-nitrophenyl)propyl carbonate (pH 7.4, 25°C); Mus musculus [Dietze 1993b]
- 0.01508 mM for Epoxy Fluor 7 (wild type enzyme, at pH 7.4 and 37°C); Homo sapiens [Nelson 2013]
- 0.017 mM for AttoPhos (mutant enzyme R287Q, at pH 7.4 and 30°C); Homo sapiens [Morisseau 2014]
- 0.018 mM for (11S,12S)-Epoxy-5,14-cis-7,9-trans-eicosatetraenoic acid; Cavia porcellus [Miki 1989]
- 0.019 mM for 1-myristoyl-sn-glycerol 3-phosphate (mutant enzyme K55R, at pH 7.4 and 30°C); Homo sapiens [Morisseau 2014]
- 0.01916 mM for 3-phenyl-cyano(6-methoxy-2-naphthalenyl)methyl ester 2-oxiraneacetic acid (at pH 7.0 and 30°C); Xenopus laevis [Purba 2014]
- 0.0209 mM for threo-10-hydroxy-9-phosphonooxy-octadecanoic acid; Homo sapiens [Newman 2003]
- 0.0253 mM for trans-1,3-diphenylpropene oxide (pH 7.4, 30°C, purified recombinant enzyme); Gallus gallus [Harris 2006]
- 0.026 mM for cis-9,10-epoxystearate (microsomal enzyme); Glycine max [Blee 1992]
- 0.027 mM for cis-stilbene oxide (peroxisomal enzyme); Mus musculus [Chang 1991]
- 0.033 mM for 4-nitrophenyl (2S,3S)-2,3-epoxy-3-phenylpropyl carbonate (pH 7.4, 25°C); Mus musculus [Dietze 1993b]
- 0.035 mM for trans-diphenyl-propene oxide; Strongylocentrotus purpuratus [Harris 2008]
- 0.045 mM for cis-9,10-epoxystearate (soluble enzyme); Glycine max [Blee 1992]
- 0.055 mM for cis-2-methylstyrene oxide (cytosolic enzyme); Homo sapiens [Schladt 1988b]
- 0.066 mM for cis-stilbene oxide (enzyme from clofibrate-treated animals); Mus musculus [Meijer 1985b]
- 0.068 mM for 4-nitrophenyl (2R,3R)-2,3-epoxy-3-phenylpropyl carbonate (pH 7.4, 25°C); Mus musculus [Dietze 1993b]
- 0.07 mM for (S)-styrene oxide (pH 9.0, 30°C, mutant enzyme Q134A); Agrobacterium tumefaciens [Rink 2000]
- 0.073 mM for cis-stilbene oxide (enzyme from untreated animals); Mus musculus [Meijer 1985b]
- 0.076 mM for cis-stilbene oxide (cytosolic enzyme); Mus musculus [Chang 1991]
- 0.083 mM for cis-1,2-dimethylstyrene oxide (microsomal enzyme); Homo sapiens [Schladt 1988b]
- 0.089 mM for cis-1,2-dimethylstyrene oxide (cytosolic enzyme); Homo sapiens [Schladt 1988b]
- 0.143 mM for 7,8-styrene oxide (microsomal enzyme); Homo sapiens [Schladt 1988b]
- 0.229 mM for 2,2-dimethylstyrene oxide (microsomal enzyme); Homo sapiens [Schladt 1988b]
- 0.319 mM for cis-2-methylstyrene oxide (microsomal enzyme); Homo sapiens [Schladt 1988b]
- 0.358 mM for 2,2-dimethylstyrene oxide (cytosolic enzyme); Homo sapiens [Schladt 1988b]
- 0.473 mM for trans-1,2-dimethylstyrene oxide (microsomal enzyme); Homo sapiens [Schladt 1988b]
- 0.517 mM for 7,8-styrene oxide (cytosolic enzyme); Homo sapiens [Schladt 1988b]
- 0.6 mM for (R)-p-nitrostyrene oxide; Aspergillus niger [Morisseau 1999]
- 0.6 mM for (R)-styrene oxide (pH 9.0, 30°C, mutant enzyme Y215A); Agrobacterium tumefaciens [Rink 2000]
- 1 mM for (R,S)-4-nitrostyrene oxide; Aspergillus niger [Morisseau 1999]
- 1.36 mM for styrene oxide (enzyme from clofibbrate-treated animals); Mus musculus [Meijer 1985b]
- 1.6 mM for p-nitrophenyl phosphate; Homo sapiens [Newman 2003]
- 1.98 mM for styrene oxide (enzyme from untreated animals); Mus musculus [Meijer 1985b]
- 2.4 mM for (S)-styrene oxide (pH 9.0, 30°C, mutant enzyme Y215A); Agrobacterium tumefaciens [Rink 2000]
- 21.8 mM for (R)-styrene oxide (pH 7.0, 37°C); Trichoderma reesei [de Oliveira 2016]
- 3 mM for (S)-styrene oxide (pH 7.0, 37°C); Trichoderma reesei [de Oliveira 2016]
- 3.4 mM for styrene oxide; Oryctolagus cuniculus [Waechter 1982]
- 3.47 mM for (R)-styrene oxide (wild type enzyme, at pH 6.0 and 10°C); Danio rerio [Woo 2012a]
- 3.7 mM for (S)-4-nitrostyrene oxide; Aspergillus niger [Morisseau 1999]
- 7.85 mM for (S)-styrene oxide (wild type enzyme, at pH 6.0 and 10°C); Danio rerio [Woo 2012a]
- 7.95 mM for (R)-styrene oxide (mutant enzyme E88R/T102A/M368I/K398E/G412D, at pH 6.0 and 10°C); Danio rerio [Woo 2012a]
- 8.33 mM for (S)-styrene oxide (mutant enzyme E88R/T102A/M368I/K398E/G412D, at pH 6.0 and 10°C); Danio rerio [Woo 2012a]

kcat:
- ratio kcat/Km value is 0.115 per s and microM; Homo sapiens [Wolf 2006]
- 0.001 s-1 for AttoPhos (mutant enzyme R287Q, at pH 7.4 and 30°C); Homo sapiens [Morisseau 2014]
- 0.0046 s-1 for 1-myristoyl-sn-glycerol 3-phosphate (mutant enzyme R287Q, at pH 7.4 and 30°C); Homo sapiens [Morisseau 2014]
- 0.005 s-1 for AttoPhos (mutant enzyme R103C, at pH 7.4 and 30°C); Homo sapiens [Morisseau 2014]
- 0.0131 s-1 for AttoPhos (wild type enzyme, at pH 7.4 and 30°C); Homo sapiens [Morisseau 2014]
- 0.0182 s-1 for AttoPhos (mutant enzyme K55R, at pH 7.4 and 30°C); Homo sapiens [Morisseau 2014]
- 0.027 s-1 for AttoPhos (mutant enzyme C154Y, at pH 7.4 and 30°C); Homo sapiens [Morisseau 2014]
- 0.06 s-1 for p-nitrophenyl phosphate; Homo sapiens [Newman 2003]
- 0.068 s-1 for 1-myristoyl-sn-glycerol 3-phosphate (mutant enzyme R103C, at pH 7.4 and 30°C); Homo sapiens [Morisseau 2014]
- 0.076 s-1 for trans-1,3-diphenylpropene oxide (mutant enzyme R287Q, at pH 7.4 and 30°C); Homo sapiens [Morisseau 2014]
- 0.1 s-1 for (10R)-hydroxy-(11S,12S)-epoxy-(5Z,8Z,14Z)-eicosatrienoic acid (pH 7.4, 37°C); Homo sapiens [Cronin 2011]
- 0.15 s-1 for 1-myristoyl-sn-glycerol 3-phosphate (wild type enzyme, at pH 7.4 and 30°C); Homo sapiens [Morisseau 2014]
- 0.3 s-1 for trans-stilbene oxide (pH 7.0, 30°C); Brassica napus [Bellevik 2002a]
- 0.32 s-1 for 1-myristoyl-sn-glycerol 3-phosphate (mutant enzyme C154Y, at pH 7.4 and 30°C); Homo sapiens [Morisseau 2014]
- 0.35 s-1 for threo-10-hydroxy-9-phosphonooxy-octadecanoic acid; Homo sapiens [Newman 2003]
- 0.41 s-1 for 1-myristoyl-sn-glycerol 3-phosphate (mutant enzyme K55R, at pH 7.4 and 30°C); Homo sapiens [Morisseau 2014]
- 0.42 s-1 for (8R)-hydroxy-(11S,12S)-epoxy-(5Z,9E,14Z)-eicosatrienoic acid (pH 7.4, 37°C); Homo sapiens [Cronin 2011]
- 0.44 s-1 for 14,15-epoxyeicosatrienoic acid (mutant enzyme R287Q, at pH 7.4 and 30°C); Homo sapiens [Morisseau 2014]
- 0.5 s-1 for trans-stilbene oxide (native enzyme); Rattus norvegicus [Cronin 2003]
- 0.6 s-1 for (10R)-hydroxy-(11S,12S)-epoxy-(5Z,8Z,14Z)-eicosatrienoic acid (pH 7.4, 37°C); Rattus norvegicus [Cronin 2011]
- 0.6 s-1 for (S)-styrene oxide (pH 9.0, 30°C, mutant enzyme Y215A); Agrobacterium tumefaciens [Rink 2000]
- 0.76 s-1 for trans-1,3-diphenylpropene oxide (mutant enzyme R103C, at pH 7.4 and 30°C); Homo sapiens [Morisseau 2014]
- 0.8 s-1 for (R)-styrene oxide (pH 9.0, 30°C, mutant enzyme Q134A); Agrobacterium tumefaciens [Rink 2000]
- 0.9 s-1 for trans-1,3-diphenylpropene oxide (pH 7.4, 30°C, purified recombinant enzyme); Gallus gallus [Harris 2006]
- 0.99 s-1 for trans-1,3-diphenylpropene oxide (wild type enzyme, at pH 7.4 and 30°C); Homo sapiens [Morisseau 2014]
- 1.3 s-1 for trans-stilbene oxide (pH 7.0, 30°C); Arabidopsis thaliana [Bellevik 2002b]
- 1.4 s-1 for (S)-styrene oxide (pH 9.0, 30°C, mutant enzyme Q134A); Agrobacterium tumefaciens [Rink 2000]
- 1.64 s-1 for 2,3-epoxy-1,3-diphenyl-propane (30°C); Arabidopsis thaliana [Morisseau 2000]
- 1.7 s-1 for (R)-styrene oxide (pH 9.0, 30°C, mutant enzyme Y215A); Agrobacterium tumefaciens [Rink 2000]
- 1.7 s-1 for (S)-4-nitrostyrene oxide; Aspergillus niger [Morisseau 1999]
- 1.72 s-1 for trans-1,3-diphenylpropene oxide (mutant enzyme K55R, at pH 7.4 and 30°C); Homo sapiens [Morisseau 2014]
- 1.88 s-1 for (8R)-hydroxy-(11S,12S)-epoxy-(5Z,9E,14Z)-eicosatrienoic acid (pH 7.4, 37°C); Rattus norvegicus [Cronin 2011]
- 12 s-1 for 2,3-epoxy-1,3-diphenyl-propane (30°C); Rattus norvegicus [Morisseau 2000]
- 13.9 s-1 for (R,S)-4-nitrostyrene oxide; Aspergillus niger [Morisseau 1999]
- 15 s-1 for 14,15-epoxyeicosatrienoic acid (mutant enzyme C154Y, at pH 7.4 and 30°C); Homo sapiens [Morisseau 2014]
- 15.8 s-1 for 4-nitrophenyl (2S,3S)-2,3-epoxy-3-phenylpropyl carbonate (pH 7.4, 25°C); Mus musculus [Dietze 1993b]
- 16.4 s-1 for (R)-p-nitrostyrene oxide; Aspergillus niger [Morisseau 1999]
- 18 s-1 for 2,3-epoxy-1,3-diphenyl-propane (30°C); Mus musculus [Morisseau 2000]
- 2.1 s-1 for 14,15-epoxyeicosatrienoic acid (mutant enzyme R103C, at pH 7.4 and 30°C); Homo sapiens [Morisseau 2014]
- 2.2 s-1 for (R)-p-nitrostyrene oxide (pH 9.0, 30°C, mutant enzyme Q134A); Agrobacterium tumefaciens [Rink 2000]
- 2.55 s-1 for trans-1,3-diphenylpropene oxide (mutant enzyme C154Y, at pH 7.4 and 30°C); Homo sapiens [Morisseau 2014]
- 26.7 s-1 for 4-nitrophenyl (2R,3R)-2,3-epoxy-3-phenylpropyl carbonate (pH 7.4, 25°C); Mus musculus [Dietze 1993b]
- 265 s-1 for (S)-styrene oxide (pH 7.0, 37°C); Trichoderma reesei [de Oliveira 2016]
- 336 s-1 for (R)-styrene oxide (pH 7.0, 37°C); Trichoderma reesei [de Oliveira 2016]
- 4.3 s-1 for 2,3-epoxy-1,3-diphenyl-propane (30°C); Homo sapiens [Morisseau 2000]
- 4.76 s-1 for 2,3-epoxy-1,3-diphenyl-propane (30°C); Solanum tuberosum [Morisseau 2000]
- 4.8 s-1 for 4-nitrophenyl (2R,3R)-2,3-epoxy-3-(4-nitrophenyl)propyl carbonate (pH 7.4, 25°C); Mus musculus [Dietze 1993b]
- 44 s-1 for trans-1,3-diphenylpropene oxide; Strongylocentrotus purpuratus [Harris 2008]
- 5 s-1 for 14,15-epoxyeicosatrienoic acid (wild type enzyme, at pH 7.4 and 30°C); Homo sapiens [Morisseau 2014]
- 7.5 s-1 for 14,15-epoxyeicosatrienoic acid (mutant enzyme K55R, at pH 7.4 and 30°C); Homo sapiens [Morisseau 2014]
- 7.7 s-1 for 4-nitrophenyl (2S,3S)-2,3-epoxy-3-(4-nitrophenyl)propyl carbonate (pH 7.4, 25°C); Mus musculus [Dietze 1993b]

kcat/KM:
- 0.005 mM-1 s-1 for (5Z,8Z,11Z)-14,15-epoxyeicosatrienoic acid; Mus musculus [Marowsky 2009]
- 0.005 mM-1 s-1 for (5Z,8Z,14Z)-11,12-epoxyeicosatrienoic acid; Mus musculus [Marowsky 2009]
- 0.05 mM-1 s-1 for (5Z,11Z,14Z)-8,9-epoxyeicosatrienoic acid; Mus musculus [Marowsky 2009]
- 0.06 mM-1 s-1 for AttoPhos (mutant enzyme R287Q, at pH 7.4 and 30°C); Homo sapiens [Morisseau 2014]
- 0.36 mM-1 s-1 for AttoPhos (mutant enzyme R103C, at pH 7.4 and 30°C); Homo sapiens [Morisseau 2014]
- 0.4 mM-1 s-1 for 1-myristoyl-glycerol-3-phosphate (mutant enzyme R287Q, at pH 7.4 and 30°C); Homo sapiens [Morisseau 2014]
- 0.5 mM-1 s-1 for (8Z,11Z,14Z)-5,6-epoxyeicosatrienoic acid; Mus musculus [Marowsky 2009]
- 1.35 mM-1 s-1 for AttoPhos (wild type enzyme, at pH 7.4 and 30°C); Homo sapiens [Morisseau 2014]
- 10 mM-1 s-1 for 1-myristoyl-glycerol-3-phosphate (mutant enzyme R103C, at pH 7.4 and 30°C); Homo sapiens [Morisseau 2014]
- 1000 mM-1 s-1 for 14,15-epoxyeicosatrienoic acid (mutant enzyme K55R, at pH 7.4 and 30°C); Homo sapiens [Morisseau 2014]
- 12 mM-1 s-1 for (10R)-hydroxy-(11S,12S)-epoxy-(5Z,8Z,14Z)-eicosatrienoic acid (pH 7.4, 37°C); Homo sapiens [Cronin 2011]
- 130 mM-1 s-1 for trans-1,3-diphenylpropene oxide (mutant enzyme R103C, at pH 7.4 and 30°C); Homo sapiens [Morisseau 2014]
- 14 mM-1 s-1 for 1-myristoyl-glycerol-3-phosphate (wild type enzyme, at pH 7.4 and 30°C); Homo sapiens [Morisseau 2014]
- 15.6 mM-1 s-1 for (R)-styrene oxide (pH 7.0, 37°C); Trichoderma reesei [de Oliveira 2016]
- 1600 mM-1 s-1 for 14,15-epoxyeicosatrienoic acid (mutant enzyme C154Y, at pH 7.4 and 30°C); Homo sapiens [Morisseau 2014]
- 2.5 mM-1 s-1 for AttoPhos (mutant enzyme K55R, at pH 7.4 and 30°C); Homo sapiens [Morisseau 2014]
- 210 mM-1 s-1 for 14,15-epoxyeicosatrienoic acid (mutant enzyme R103C, at pH 7.4 and 30°C); Homo sapiens [Morisseau 2014]
- 22 mM-1 s-1 for 1-myristoyl-glycerol-3-phosphate (mutant enzyme K55R, at pH 7.4 and 30°C); Homo sapiens [Morisseau 2014]
- 3.63 mM-1 s-1 for AttoPhos (mutant enzyme C154Y, at pH 7.4 and 30°C); Homo sapiens [Morisseau 2014]
- 300 mM-1 s-1 for trans-1,3-diphenylpropene oxide (mutant enzyme K55R, at pH 7.4 and 30°C); Homo sapiens [Morisseau 2014]
- 300 mM-1 s-1 for trans-1,3-diphenylpropene oxide (wild type enzyme, at pH 7.4 and 30°C); Homo sapiens [Morisseau 2014]
- 450 mM-1 s-1 for (8R)-hydroxy-(11S,12S)-epoxy-(5Z,9E,14Z)-eicosatrienoic acid (pH 7.4, 37°C); Rattus norvegicus [Cronin 2011]
- 50 mM-1 s-1 for 14,15-epoxyeicosatrienoic acid (mutant enzyme R287Q, at pH 7.4 and 30°C); Homo sapiens [Morisseau 2014]
- 51 mM-1 s-1 for (10R)-hydroxy-(11S,12S)-epoxy-(5Z,8Z,14Z)-eicosatrienoic acid (pH 7.4, 37°C); Rattus norvegicus [Cronin 2011]
- 52 mM-1 s-1 for 1-myristoyl-glycerol-3-phosphate (mutant enzyme C154Y, at pH 7.4 and 30°C); Homo sapiens [Morisseau 2014]
- 58 mM-1 s-1 for (8R)-hydroxy-(11S,12S)-epoxy-(5Z,9E,14Z)-eicosatrienoic acid (pH 7.4, 37°C); Homo sapiens [Cronin 2011]
- 640 mM-1 s-1 for trans-1,3-diphenylpropene oxide (mutant enzyme C154Y, at pH 7.4 and 30°C); Homo sapiens [Morisseau 2014]
- 710 mM-1 s-1 for 14,15-epoxyeicosatrienoic acid (wild type enzyme, at pH 7.4 and 30°C); Homo sapiens [Morisseau 2014]
- 8 mM-1 s-1 for trans-1,3-diphenylpropene oxide (mutant enzyme R287Q, at pH 7.4 and 30°C); Homo sapiens [Morisseau 2014]
- 88.3 mM-1 s-1 for (S)-styrene oxide (pH 7.0, 37°C); Trichoderma reesei [de Oliveira 2016]

Specific activity:
- development of a high-throughput screen assay for soluble epoxide hydrolase inhibition using (3-phenyl-oxiranyl)-acetic acid cyano-(6-methoxy-naphthalen-2-yl)-methyl ester as a substrate. Assay is accurate and precise; Homo sapiens [Wolf 2006]
- sEH activities in male, female, and ovariectomized female wild-type and sEH knockout mice; Mus musculus [Zhang 2009b]
- several analytical and activity assay methods; Mus musculus, Homo sapiens, Rattus norvegicus, Oryctolagus cuniculus, Macaca mulatta [Wixtrom 1985]
- substrate specificity; Rattus norvegicus [Wang 1982]
- substrate specificity, 2 enzymes with different specificities termed cytosolic TESO hydrolase and cytosolic PNSO hydrolase; Homo sapiens [Wang 1982]
- 0.00017 µmol/min/mg (liver cytosol, substrate trans-beta-methyl-styrene oxide); Rattus norvegicus [Ota 1980]
- 0.00049 µmol/min/mg (liver cytosol, substrate trans-beta-methyl-styrene oxide); Cavia porcellus [Ota 1980]
- 0.00051 µmol/min/mg (epididymis cytosol); Rattus norvegicus [DuTeaux 2004]
- 0.00062-0.00852 µmol/min/mg (diseased kidney, cell-free enzyme extract); Homo sapiens [Yu 2004]
- 0.001 µmol/min/mg (liver cytosol); Rattus norvegicus [DuTeaux 2004]
- 0.00122-0.00549 µmol/min/mg (healthy kidney, cell-free enzyme extract); Homo sapiens [Yu 2004]
- 0.0014 µmol/min/mg (crude potato enzyme extract); Solanum tuberosum [Stapleton 1994]
- 0.00157 µmol/min/mg (liver cytosol, substrate allylbenzene oxide); Rattus norvegicus [Ota 1980]
- 0.00189 µmol/min/mg (liver cytosol, substrate trans-bety-methyl-styrene oxide); Mus musculus [Ota 1980]
- 0.00264 µmol/min/mg (liver cytosol, substrate allylbenzene oxide); Cavia porcellus [Ota 1980]
- 0.0027 µmol/min/mg (kidney cytosol); Rattus norvegicus [DuTeaux 2004]
- 0.003 µmol/min/mg (purified recombinant enzyme, substrate trans-9,10-epoxystearate); Gallus gallus [Harris 2006]
- 0.0064 µmol/min/mg (epoxide hydrolysis); Homo sapiens [Newman 2003]
- 0.007 µmol/min/mg (liver cytosol, substrate allylbenzene oxide); Mus musculus [Ota 1980]
- 0.0078 µmol/min/mg (purified enzyme, substrate 4-nitrostyrene 7,8-oxide); Homo sapiens [Wang 1982]
- 0.01 µmol/min/mg (purified recombinant enzyme, substrate cyano(6-methoxy-2-naphthyl)methyl (3,3-dimethyloxiran-2-yl)methyl carbonate); Mus musculus [Jones 2005]
- 0.012 µmol/min/mg (purified recombinant enzyme, substrate cis-8,9-epoxyeicosatrienoic acid or cis-11,12-epoxyeicosatrienoic acid); Gallus gallus [Harris 2006]
- 0.025 µmol/min/mg (purified recombinant enzyme, substrate cis-14,15-epoxyeicosatrienoic acid); Gallus gallus [Harris 2006]
- 0.033 µmol/min/mg ((5Z,11Z,14Z)-8,9-epoxyeicosa-8,11,14-trienoic acid); Strongylocentrotus purpuratus [Harris 2008]
- 0.051 µmol/min/mg (purified enzyme, substrate trans-8-ethylstyrene 7,8-oxide); Homo sapiens [Wang 1982]
- 0.063 µmol/min/mg (recombinant enzyme in crude enzyme extract); Solanum tuberosum [Stapleton 1994]
- 0.102 µmol/min/mg; Aspergillus niger [Morisseau 1999]
- 0.12 µmol/min/mg (purified recombinant enzyme, substrate cyano(6-methoxy-2-naphthyl)methyl (3,3-dimethyloxiran-2-yl)methyl carbonate); Homo sapiens [Jones 2005]
- 0.13 µmol/min/mg (purified recombinant enzyme, substrate cyano(6-methoxy-2-naphthyl)methyl (3-ethyloxiran-2-yl)methyl carbonate); Mus musculus [Jones 2005]
- 0.145 µmol/min/mg; Homo sapiens [Schladt 1988b]
- 0.167 µmol/min/mg; Mus musculus [Chang 1991]
- 0.173 µmol/min/mg; Rattus norvegicus [Schladt 1988a]
- 0.21 µmol/min/mg (purified recombinant enzyme, substrate cyano(6-methoxy-2-naphthyl)methyl (3-phenyloxiran-2-yl)acetate); Mus musculus [Jones 2005]
- 0.26 µmol/min/mg (purified recombinant enzyme, substrate cyano(6-methoxy-2-naphthyl)methyl (3-propyloxiran-2-yl)methyl carbonate); Mus musculus [Jones 2005]
- 0.28 µmol/min/mg (purified recombinant enzyme, substrate cyano(2-methoxy-naphthalen-6-yl)methyl trans-2-(3-propyloxiran-2-yl) acetate); Mus musculus [Jones 2005]
- 0.33 µmol/min/mg ((5Z,8Z,11Z)-14,15-epoxyeicosa-5,8,11-trienoic acid); Strongylocentrotus purpuratus [Harris 2008]
- 0.36 µmol/min/mg (purified recombinant enzyme, substrate [3-(4-chlorophenyl)oxiran-2-yl]methyl cyano(6-methoxy-2-naphthyl)methyl carbonate); Homo sapiens [Jones 2005]
- 0.38 µmol/min/mg (purified recombinant enzyme, substrate cyano(6-methoxy-2-naphthyl)methyl [3-(4-nitrophenyl)oxiran-2-yl]methyl carbonate); Homo sapiens [Jones 2005]
- 0.41 µmol/min/mg (purified recombinant enzyme, substrate cyano(6-methoxy-2-naphthyl)methyl (3-ethyloxiran-2-yl)methyl carbonate); Homo sapiens [Jones 2005]
- 0.49 µmol/min/mg ((5Z,8Z,13Z)-11,12-epoxyeicosa-5,8,14-trienoic acid); Strongylocentrotus purpuratus [Harris 2008]
- 0.53 µmol/min/mg (purified recombinant enzyme, substrate cyano(2-methoxy-naphthalen-6-yl)methyl trans-2-(3-propyloxiran-2-yl) acetate); Homo sapiens [Jones 2005]
- 0.574 µmol/min/mg; Mus musculus [Prestwich 1985]
- 0.71 µmol/min/mg (purified recombinant enzyme, substrate cyano(6-methoxy-2-naphthyl)methyl (3-phenyloxiran-2-yl)acetate); Homo sapiens [Jones 2005]
- 0.78 µmol/min/mg (purified recombinant enzyme, substrate cyano(6-methoxy-2-naphthyl)methyl (3-phenyloxiran-2-yl)methyl carbonate); Mus musculus [Jones 2005]
- 0.823 µmol/min/mg (purified recombinant enzyme, substrate trans-1,3-diphenylpropene oxide); Gallus gallus [Harris 2006]
- 0.86 µmol/min/mg (enzyme from untreated mice); Mus musculus [Meijer 1985a]
- 0.86 µmol/min/mg (purified recombinant enzyme, substrate cyano(6-methoxy-2-naphthyl)methyl [3-(4-nitrophenyl)oxiran-2-yl]methyl carbonate); Mus musculus [Jones 2005]
- 1.02 µmol/min/mg (purified recombinant enzyme, substrate cyano(6-methoxy-2-naphthyl)methyl (3-propyloxiran-2-yl)methyl carbonate); Homo sapiens [Jones 2005]
- 1.04 µmol/min/mg (purified recombinant enzyme, substrate [3-(4-chlorophenyl)oxiran-2-yl]methyl cyano(6-methoxy-2-naphthyl)methyl carbonate); Mus musculus [Jones 2005]
- 1.33 µmol/min/mg (enzyme from clofibrate-treated mice); Mus musculus [Meijer 1985a]
- 1.38 µmol/min/mg; Oryctolagus cuniculus [Waechter 1982]
- 1.41 µmol/min/mg; Corynebacterium sp. [Misawa 1998]
- 1.46 µmol/min/mg; Mus musculus [Wixtrom 1988]
- 1.5 µmol/min/mg; Mus musculus [Gill 1983]
- 2.67 µmol/min/mg; Solanum tuberosum [Morisseau 2000]
- 2.69 µmol/min/mg (purified recombinant enzyme, substrate cyano(6-methoxy-2-naphthyl)methyl (3-phenyloxiran-2-yl)methyl carbonate); Homo sapiens [Jones 2005]
- 3.1 µmol/min/mg (trans-1,3-diphenylpropene oxide); Strongylocentrotus purpuratus [Harris 2008]
- 3.315 µmol/min/mg (recombinant enzyme expressed in Escherichia coli); Homo sapiens [Nishi 2010]
- 3.9 µmol/min/mg; Arabidopsis thaliana [Morisseau 2000]
- 3.91 µmol/min/mg; cress [Morisseau 2000]
- 36.29 µmol/min/mg (purified recombinant full-length enzyme, pH 7.4, 30°C); Homo sapiens [Abis 2019]
- 4.044 µmol/min/mg (recombinant enzyme expressed in Sf9 cells); Homo sapiens [Nishi 2010]
- 4.2 µmol/min/mg ((9Z)-12,13-epoxyoctadec-9-enoic acid); Strongylocentrotus purpuratus [Harris 2008]
- 4.8 µmol/min/mg ((12Z)-9,10-epoxyoctadec-12-enoic acid); Strongylocentrotus purpuratus [Harris 2008]
- 67.64 µmol/min/mg (purified recombinant C-terminal domain, pH 7.4, 30°C); Homo sapiens [Abis 2019]

References:
[Wixtrom 1985] Wixtrom, R.N.; Hammock, B.D. Membrane-bound and soluble-fraction epoxide hydrolases (1985), Biochem. Pharmacol. Toxicol., 1, 1-93.
[Ota 1980] Ota, K.; Hammock, B.D. Cytosolic and microsomal epoxide hydrolases: differential properties in mammalian liver (1980), Science, 207, 1479-1481.
[Waechter 1982] Waechter, F.; Merdes, M.; Bieri, F.; Staeubli, W.; Bentley, P. Purification and characterization of a soluble epoxide hydrolase from rabbit liver (1982), Eur. J. Biochem., 125, 457-461.
[Wang 1982] Wang, P.; Meijer, J.; Guengerich, F.P. Purification of human liver cytosolic epoxide hydrolase and comparison to the microsomal enzyme (1982), Biochemistry, 21, 5769-5776.
[Gill 1983] Gill, S.S. Purification of mouse liver cytosolic epoxide hydrolase (1983), Biochem. Biophys. Res. Commun., 112, 763-769.
[Meijer 1985a] Meijer, J.; Depierre, J.W. Properties of cytosolic epoxide hydrolase purified from the liver of untreated and clofibrate-treated mice. Purification procedure and physiochemical characterization of the pure enzymes (1985), Eur. J. Biochem., 148, 421-430.
[Prestwich 1985] Prestwich, G.D.; Hammock, B.D. Rapid purification of cytosolic epoxide hydrolase from normal and clofibrate-treated animals by affinity chromatography (1985), Proc. Natl. Acad. Sci. USA, 82, 1663-1667.
[Meijer 1985b] Meijer, J.; Depierre, J.W. Properties of cytosolic epoxide hydrolase purified from the liver of untreated and clofibrate-treated mice. Characterization of optimal assay conditions, substrate specificity and effects of modulators on the catalytic activity (1985), Eur. J. Biochem., 150, 7-16.
[Wixtrom 1988] Wixtrom, R.N.; Silva, M.H.; Hammock, B.D. Affinity purification of cytosolic epoxide hydrolase using derivatized epoxy-activated Sepharose gels (1988), Anal. Biochem., 169, 71-80.
[Schladt 1988a] Schladt, L.; Hartman, R.; Woerner, W.; Thomas, H.; Oesch, F. Purification and characterization of rat-liver cytosolic epoxide hydrolase (1988), Eur. J. Biochem., 176, 31-37.
[Schladt 1988b] Schladt, L.; Thomas, H.; Hartmann, R.; Oesch, F. Human liver cytosolic epoxide hydrolases (1988), Eur. J. Biochem., 176, 715-723.
[Miki 1989] Miki, I.; Shimizu, T.; Seyama, Y.; Kitamura, S.; Yamaguchi, K.; Sano, H.; Ueno, H.; Hiratsuka, A.; Watanabe, T. Enzymic conversion of 11,12-leukotriene A4 to 11,12-dihydroxy-5,14-cis-7,9-trans-eicosatetraenoic acid. Purification of an epoxide hydrolase from the guinea pig liver cytosol (1989), J. Biol. Chem., 264, 5799-5805.
[Arand 1996] Arand, M.; Wagner, H.; Oesch, F. Asp333, Asp495, and His523 form the catalytic triad of rat soluble epoxide hydrolase (1996), J. Biol. Chem., 271, 4223-4229.
[Blee 1992] Blee, E.; Schuber, F. Occurence of fatty acid epoxide hydrolases in soybean (Glycine max) (1992), Biochem. J., 282, 711-714.
[Morisseau 1999] Morisseau, C.; Archelas, A.; Guitton, C.; Faucher, D.; Furstoss, R.; Baratti, J.C. Purification and characterization of a highly enantioselective epoxide hydrolase from Aspergillus niger (1999), Eur. J. Biochem., 263, 386-395.
[Misawa 1998] Misawa, E.; Chan Kwo Chion, C.K.C.; Archer, I.V.; Woodland, M.P.; Zhou, N.Z.; Carter, S.F.; Widdowson, D.A.; Leak, D.J. Characterisation of a catabolic epoxide hydrolase from a Corynebacterium sp. (1998), Eur. J. Biochem., 253, 173-183.
[Chang 1991] Chang, C.; Gill, S.S. Purification and characterization of an epoxide hydrolase from the peroxisomal fraction of mouse liver (1991), Arch. Biochem. Biophys., 285, 276-284.
[Morisseau 2000] Morisseau, C.; Beetham, J.K.; Pinot, F.; Debernard, S.; Newman, J.W.; Hammock, B.D. Cress and potato soluble epoxide hydrolases: purification, biochemical characterization, and comparison to mammalian enzymes (2000), Arch. Biochem. Biophys., 378, 321-332.
[Thomas 1990] Thomas, H.; Schladt, L.; Doehmer, J.; Knehr, M.; Oesch, F. Rat and human liver cytosolic epoxide hydrolases: evidence for multiple forms at the level of protein and mRNA (1990), Environ. Health Perspect., 88, 49-55.
[Summerer 2002] Summerer, S.; Hanano, A.; Utsumi, S.; Arand, M.; Schuber, F.; Blee, E. Stereochemical features of the hydrolysis of 9,10-epoxystearic acid catalysed by plant and mammalian epoxide hydrolases (2002), Biochem. J., 366, 471-480.
[Rink 2000] Rink, R.; Kingma, J.; Lutje Spelberg, J.H.; Janssen, D.B. Tyrosine residues serve as proton donor in the catalytic mechanism of epoxide hydrolase from Agrobacterium radiobacter (2000), Biochemistry, 39, 5600-5613.
[Bellevik 2002a] Bellevik, S.; Zhang, J.; Meijer, J. Brassica napus soluble epoxide hydrolase (BNSEH1) (2002), Eur. J. Biochem., 269, 5295-5302.
[Newman 2003] Newman, J.W.; Morisseau, C.; Harris, T.R.; Hammock, B.D. The soluble epoxide hydrolase encoded by EPXH2 is a bifunctional enzyme with novel lipid phosphate phosphatase activity (2003), Proc. Natl. Acad. Sci. USA, 100, 1558-1563.
[Bellevik 2002b] Bellevik, S.; Summerer, S.; Meijer, J. Overexpression of Arabidopsis thaliana soluble epoxide hydrolase 1 in Pichia pastoris and characterisation of the recombinant enzyme (2002), Protein Expr. Purif., 26, 65-70.
[DuTeaux 2004] DuTeaux, S.B.; Newman, J.W.; Morisseau, C.; Fairbairn, E.A.; Jelks, K.; Hammock, B.D.; Miller, M.G. Epoxide hydrolases in the rat epididymis: possible roles in xenobiotic and endogenous fatty acid metabolism (2004), Toxicol. Sci., 78, 187-195.
[Yu 2004] Yu, Z.; Davis, B.B.; Morisseau, C.; Hammock, B.D.; Olson, J.L.; Kroetz, D.L.; Weiss, R.H. Vascular localization of soluble epoxide hydrolase in the human kidney (2004), Am. J. Physiol., 286, F720-726.
[Jones 2005] Jones, P.D.; Wolf, N.M.; Morisseau, C.; Whetstone, P.; Hock, B.; Hammock, B.D. Fluorescent substrates for soluble epoxide hydrolase and application to inhibition studies (2005), Anal. Biochem., 343, 66-75.
[Morisseau 2005] Morisseau, C.; Hammock, B.D. Epoxide hydrolases: mechanisms, inhibitor designs, and biological roles (2005), Annu. Rev. Pharmacol. Toxicol., 45, 311-333.
[Morisseau 1998] Morisseau, C.; Du, G.; Newman, J.W.; Hammock, B.D. Mechanism of mammalian soluble epoxide hydrolase inhibition by chalcone oxide derivatives (1998), Arch. Biochem. Biophys., 356, 214-228.
[Dietze 1993b] Dietze, E.D.; Kuwano, E.; Hammock, B.D. The interaction of cytosolic epoxide hydrolase with chiral epoxides (1993), Int. J. Biochem., 25, 43-52.
[Stapleton 1994] Stapleton, A.; Beetham, J.K.; Pinot, F.; Garbarino, J.E.; Rockhold, D.R.; Friedman, M.; Hammock, B.D.; Belknap, W.R. Cloning and expression of soluble epoxide hydrolase from potato (1994), Plant J., 6, 251-258.
[Harris 2006] Harris, T.R.; Morisseau, C.; Walzem, R.L.; Ma, S.J.; Hammock, B.D. The cloning and characterization of a soluble epoxide hydrolase in chicken (2006), Poult. Sci., 85, 278-287.
[Cronin 2003] Cronin, A.; Mowbray, S.; Duerk, H.; Homburg, S.; Fleming, I.; Fisslthaler, B.; Oesch, F.; Arand, M. The N-terminal domain of mammalian soluble epoxide hydrolase is a phosphatase (2003), Proc. Natl. Acad. Sci. USA, 100, 1552-1557.
[Draper 1999] Draper, A.J.; Hammock, B.D. Inhibition of soluble and microsomal epoxide hydrolase by zinc and other metals (1999), Toxicol. Sci., 52, 26-32.
[Wolf 2006] Wolf, N.M.; Morisseau, C.; Jones, P.D.; Hock, B.; Hammock, B.D. Development of a high-throughput screen for soluble epoxide hydrolase inhibition (2006), Anal. Biochem., 355, 71-80.
[Harris 2008] Harris, T.R.; Aronov, P.A.; Hammock, B.D. Soluble epoxide hydrolase homologs in Strongylocentrotus purpuratus suggest a gene duplication event and subsequent divergence (2008), DNA Cell Biol., 27, 467-477.
[Zhang 2009b] Zhang, W.; Iliff, J.J.; Campbell, C.J.; Wang, R.K.; Hurn, P.D.; Alkayed, N.J. Role of soluble epoxide hydrolase in the sex-specific vascular response to cerebral ischemia (2009), J. Cereb. Blood Flow Metab., 29, 1475-1481.
[Marowsky 2009] Marowsky, A.; Burgener, J.; Falck, J.R.; Fritschy, J.M.; Arand, M. Distribution of soluble and microsomal epoxide hydrolase in the mouse brain and its contribution to cerebral epoxyeicosatrienoic acid metabolism (2009), Neuroscience, 163, 646-661.
[Nishi 2010] Nishi, K.; Kim, I.H.; Ma, S.J. Expression of the human soluble epoxide hydrolase in Escherichia coli by auto-induction for the study of high-throughput inhibition assays (2010), Protein Expr. Purif., 69, 34-38.
[Cronin 2011] Cronin, A.; Decker, M.; Arand, M. Mammalian soluble epoxide hydrolase is identical to liver hepoxilin hydrolase (2011), J. Lipid Res., 52, 712-719.
[Purba 2014] Purba, E.R.; Oguro, A.; Imaoka, S. Isolation and characterization of Xenopus soluble epoxide hydrolase (2014), Biochim. Biophys. Acta, 1841, 954-962.
[Shihadih 2015] Shihadih, D.S.; Harris, T.R.; Yang, J.; Merzlikin, O.; Lee, K.S.; Hammock, B.D.; Morisseau, C. Identification of potent inhibitors of the chicken soluble epoxide hydrolase (2015), Bioorg. Med. Chem. Lett., 25, 276-279.
[Nelson 2013] Nelson, J.W.; Subrahmanyan, R.M.; Summers, S.A.; Xiao, X.; Alkayed, N.J. Soluble epoxide hydrolase dimerization is required for hydrolase activity (2013), J. Biol. Chem., 288, 7697-7703.
[Woo 2012a] Woo, M.; Kim, H.; Lee, E. Development and characterization of recombinant whole cells expressing the soluble epoxide hydrolase of Danio rerio and its variant for enantioselective resolution of racemic styrene oxides (2012), J. Indust. Eng. Chem., 18, 384-391.
[Morisseau 2014] Morisseau, C.; Wecksler, A.T.; Deng, C.; Dong, H.; Yang, J.; Lee, K.S.; Kodani, S.D.; Hammock, B.D. Effect of soluble epoxide hydrolase polymorphism on substrate and inhibitor selectivity and dimer formation (2014), J. Lipid Res., 55, 1131-1138.
[de Oliveira 2016] de Oliveira, G.; Adriani, P.; Borges, F.; Lopes, A.; Campana, P.; Chambergo, F. Epoxide hydrolase of Trichoderma reesei Biochemical properties and conformational characterization (2016), Int. J. Biol. Macromol., 89, 569-574 .
[Kim 2018] Kim, J.H.; Cho, I.S.; Ryu, J.; Lee, J.S.; Kang, J.S.; Kang, S.Y.; Kim, Y.H. In vitro and in silico investigation of anthocyanin derivatives as soluble epoxide hydrolase inhibitors (2018), Int. J. Biol. Macromol., 112, 961-967 .
[Abis 2019] Abis, G.; Charles, R.L.; Eaton, P.; Conte, M.R. Expression, purification, and characterisation of human soluble epoxide hydrolase (hsEH) and of its functional C-terminal domain (2019), Protein Expr. Purif., 153, 105-113 .